# vitamin D-binding protein
KEGG ortholog K12258
Symbol: GC

Functional classification
* KEGG Orthology (KO) > Not Included in Pathway or Brite > Unclassified: metabolism > Cofactor metabolism

Genes in model organisms
* Homo sapiens (human): GC
* Mus musculus (house mouse): Gc
* Rattus norvegicus (rat): Gc
* Danio rerio (zebrafish): gc

Cross-references
* GO: 0005499
